TRIM5: pathway-derived functional interactions
Reactome functional interaction network. Organism: Homo sapiens.

- TRIM5 is acted on by [expression control] GATA1.